Reaction: methyl nogalonate + H(+) = auraviketone
Mass and charge balanced.
Compounds:
- methyl nogalonate (MNXM1370098; chebi:84345), C21H15O8, charge -1, SMILES COC(=O)CC1=CC2=C(C(=O)C3=C([O-])C=CC=C3C2=O)C(O)=C1C(=O)CC(C)=O
- H(+) (MNXM1; mnx:PROTON), H, charge 1, SMILES [H+]
- auraviketone (MNXM7085; metacycM:CPD-15807), C21H16O8, charge 0, SMILES COC(=O)[C@@H]1C2=C(C(=O)C[C@@]1(C)O)C(O)=C1C(=O)C3=C(C=CC=C3O)C(=O)C1=C2

The same reaction in each source database:
- KEGG: Methyl nogalonate <=> Auraviketone
- MetaCyc: auraviketone = methyl nogalonate

Names: auraviketone lyase (decyclizing); aklanonic acid methyl ester cyclase
EC numbers: 5.5.1.23 (aklanonic acid methyl ester cyclase)
Source identifiers: KEGG R06676, MetaCyc RXN-14876
MetaNetX MNXR195949
